MNXR150075: biochanin A,[reduced NADPH---hemoprotein reductase]:oxygen oxidoreductase (3'-hydroxylating)

Reaction: biochanin A (MNXM1728) + [Reduced NADPH---hemoprotein reductase] (MNXM728239) + O2 (MNXM735438) = pratensein (MNXM3703) + [Oxidized NADPH---hemoprotein reductase] (MNXM729103) + H2O (WATER)
Not balanced or not checked.
Compounds:
- biochanin A (MNXM1728; chebi:58194), C16H11O5, charge -1, SMILES COC1=CC=C(C2=COC3=C(C2=O)C(O)=CC([O-])=C3)C=C1
- [Reduced NADPH---hemoprotein reductase] (MNXM728239; keggC:C03024)
- O2 (MNXM735438; chebi:15379), O2, charge 0, SMILES O=O
- pratensein (MNXM3703; chebi:61323), C16H11O6, charge -1, SMILES COC1=C(O)C=C(C2=COC3=C(C2=O)C(O)=CC([O-])=C3)C=C1
- [Oxidized NADPH---hemoprotein reductase] (MNXM729103; keggC:C03161)
- H2O (WATER; mnx:WATER), H2O, charge 0, SMILES [H]O[H]
EC numbers: 1.14.14.88 (isoflavone 3'-hydroxylase)

The same reaction in each source database:
- KEGG R07776 (biochanin A,[reduced NADPH---hemoprotein reductase]:oxygen oxidoreductase (3'-hydroxylating)): Biochanin A + [Reduced NADPH---hemoprotein reductase] + Oxygen <=> Pratensein + [Oxidized NADPH---hemoprotein reductase] + H2O
